Kinetic measurements of one enzymatic reaction
Homo sapiens: With NAD(+) or NADP(+) as acceptor (EC 1.1.1), AKR1C2 (P52895). Source: Human cytosolic hydroxysteroid dehydrogenases of the aldo-keto reductase superfamily catalyze reduction of conjugated steroids: Implications for phase I and phase II steroid hormone metabolism (PMID 19218247).
  - forward direction; rate law Michaelis-Menten; recombinant; pH 7; concentration(5alpha-Dihydrotestosterone-17beta-glucuronide) 1e-07 to 5e-05 M, Km(5alpha-Dihydrotestosterone-17beta-glucuronide) 4.1e-06 ± 1.2e-06 M, concentration(NADPH) 1.2e-05 to 2.5e-05 M, kcat 0.004 ± 0.0005 s^-1, kcat/Km(5alpha-Dihydrotestosterone-17beta-glucuronide) 983.3 M^-1 s^-1, concentration(unknown compound) 0.0024 mg/ml
Homo sapiens: With NAD(+) or NADP(+) as acceptor (EC 1.1.1), AKR1C1 (Q04828). Source: Human cytosolic hydroxysteroid dehydrogenases of the aldo-keto reductase superfamily catalyze reduction of conjugated steroids: Implications for phase I and phase II steroid hormone metabolism (PMID 19218247).
  - forward direction; rate law Michaelis-Menten; recombinant; pH 7; kcat 0.008833 ± 0.0005 s^-1, Km(5alpha-Dihydrotestosterone-17beta-glucuronide) 1.61e-05 ± 2.4e-06 M, concentration(unknown compound) 0.0029 mg/ml, concentration(5alpha-Dihydrotestosterone-17beta-glucuronide) 1e-07 to 5e-05 M, concentration(NADPH) 1.2e-05 to 2.5e-05 M, kcat/Km(5alpha-Dihydrotestosterone-17beta-glucuronide) 550 M^-1 s^-1

Reaction: NADPH + 5alpha-Dihydrotestosterone-17beta-glucuronide <-> NADP+ + 5alpha-Androstane-3beta-hydroxy,17beta-glucuronide (SABIO-RK)
MetaNetX Reaction: MNXR130355